MIBiG BGC0003327: Benzobactin A

Organism: Xenorhabdus vietnamensis strain DSM 22392 (NCBI taxon 351656)
Biosynthetic class: NRPS, Type I
Locus: MUBJ01000035.1, positions 2683-18843. Evidence linking the locus to the compound: Heterologous expression [doi:10.1038/s41557-022-00923-2]
Annotation: completeness unknown, quality questionable.

Compounds
- Benzobactin A: C18H21N3O10, 439.1220 Da; SMILES C=c2oc1cccc(C(=O)OCC(N)(CO)C(=O)NC(CO)(CO)C(=O)O)c1[nH]c2=O; bioactivity: Cytotoxicity; structure evidence: Mass spectrometry [doi:10.1038/s41557-022-00923-2]

References: doi:10.1038/s41557-022-00923-2